Relations of Homo sapiens N-formyl-L-kynurenine in Recon X, through Pathway Commons
Pathway Commons derived these pairs by rule from the database's reactions. Any PMIDs belong to those reactions, and may not test the pair.

N-formyl-L-kynurenine is produced from L-tryptophan [PMID 8666386].
N-formyl-L-kynurenine is used to produce L-alanine; L-kynurenine; N-formylanthranilate; formate.